# yabI

Organism: Escherichia coli K-12 MG1655
Source: RegulonDB 14.5
Location: 71351-72115, forward strand
Promoter sequences: the transcription start is the capital letter

Genes in order:
1. yabI (b0065): DedA family protein YabI

Transcription units:
- yabI, from promoter yabIp (sigma38), start -80 from yabI, sequence gtttcgtgccggttgtgaagaaaaagtgaatgatgtagccgtcaagttgtcataattggtAacgaatcagacaattgacgg. Weak evidence, PMID 31992590.
